# PTPRF
Organism: Homo sapiens
Protein name: Receptor-type tyrosine-protein phosphatase F

Ligands in cell-cell communication lists:
1. NID1 (Nidogen-1): listed by Baccin 2019 (via LIANA), CellTalkDB, Cellinker (via LIANA), ConnectomeDB2025, EMBRACE (via LIANA), LIANA consensus, LRdb, NicheNet v1, NicheNet v2, OmniPath ligrecextra, Ramilowski 2015, Raredon 2019, connectomeDB2020, iTALK; secreted ligand; literature supported; stimulation; Matrix (assorted); PMID 9647658
2. CDH1 (Cadherin-1): listed by Baccin 2019 (via LIANA), CellTalkDB, Cellinker (via LIANA), EMBRACE (via LIANA), LIANA consensus, LRdb, NicheNet v1, NicheNet v2, OmniPath ligrecextra, Ramilowski 2015, iTALK; literature supported; predicted; PMID 12095414, 10187801
3. LRRC4B (Leucine-rich repeat-containing protein 4B): listed by Baccin 2019 (via LIANA), CellChatDB (via LIANA), CellChatDB v2, CellPhoneDB v5, Cellinker (via LIANA), ConnectomeDB2025, LIANA consensus, NicheNet v1, NicheNet v2, OmniPath ligrecextra, connectomeDB2020; NGL signalling; cell-cell contact; KEGG: hsa04514; Signaling by Leucine Rich Repeat And Fibronectin; ligand-receptor; secreted ligand; stimulation; PMID 29100073, 34966732, 23345436, 19252495, 20139422, 32589946
4. LRFN5 (Leucine-rich repeat and fibronectin type-III domain-containing protein 5): listed by CellChatDB v2, CellPhoneDB v5, ConnectomeDB2025, ICELLNET v2, NicheNet v2, OmniPath ligrecextra; PTPR signalling; cell-cell contact; Signaling by Leucine Rich Repeat And Fibronectin; ligand-receptor; Cell adhesion; stimulation; PMID 29674953, 23916315, 29100073, 34966732, 32822567, 27225731
5. LRFN4 (Leucine-rich repeat and fibronectin type-III domain-containing protein 4): listed by CellChatDB v2, CellPhoneDB v5, ConnectomeDB2025, ICELLNET v2, OmniPath ligrecextra; PTPR signalling; cell-cell contact; Signaling by Leucine Rich Repeat And Fibronectin; ligand-receptor; Cell adhesion; inferred from the human pair; PMID 29674953, 23916315, 29100073, 34966732, 32822567, 26321637
6. IL1RAP (Interleukin-1 receptor accessory protein): listed by CellPhoneDB v5, ICELLNET v2, OmniPath ligrecextra; Signaling by Interleukin; adhesion-adhesion; Cell adhesion; PMID 35922511, 32822567
7. LRRC4C (Leucine-rich repeat-containing protein 4C): listed by CellChatDB v2, CellPhoneDB v5, OmniPath ligrecextra; PTPR signalling; cell-cell contact; Signaling by Leucine Rich Repeat And Fibronectin; ligand-receptor; PMID 29674953, 23916315, 29100073, 34966732
8. IL1RAPL1 (Interleukin-1 receptor accessory protein-like 1): listed by LIANA consensus, connectomeDB2020; plasma membrane ligand; PMID 23345436
9. NTRK3 (NT-3 growth factor receptor): listed by LIANA consensus, connectomeDB2020; plasma membrane ligand; PMID 23345436
10. OMG (Oligodendrocyte-myelin glycoprotein): listed by ConnectomeDB2025, ICELLNET v2; Cell adhesion; PMID 36178190
11. ANXA1 (Annexin A1): listed by NicheNet v1; predicted
12. APOB (Apolipoprotein B-100): listed by NicheNet v1; predicted
13. AXL (Tyrosine-protein kinase receptor UFO): listed by Cellinker (via LIANA)
14. Chloride ion: listed by MetaLinksDB; metabolite binding; score 359
15. Glycine: listed by MetaLinksDB; metabolite binding; score 723
16. LAMA1 (Laminin subunit alpha-1): listed by NicheNet v1; predicted
17. LAMB1 (Laminin subunit beta-1): listed by NicheNet v1; predicted
18. LAMC1 (Laminin subunit gamma-1): listed by ConnectomeDB2025; PMID 9647658
19. LRFN1 (Leucine-rich repeat and fibronectin type III domain-containing protein 1): listed by ICELLNET v2; Cell adhesion; PMID 32822567
20. LRFN2 (Leucine-rich repeat and fibronectin type-III domain-containing protein 2): listed by ICELLNET v2; Cell adhesion; PMID 32822567
21. RET (Proto-oncogene tyrosine-protein kinase receptor Ret): listed by NicheNet v1; predicted
22. Sulfate: listed by MetaLinksDB; metabolite binding; score 854